Complex: TIF1gamma-Smad2-Smad3 complex
Species: Mus musculus
Database: CORUM
Description: Formation of complex is dependent on TGFbeta. TIF1gamma selectively binds receptor-posphorylated SMAD2 and SMAD3 in competition with SMAD4.
Functions: regulation of RNA biosynthetic process; regulation of transcription, DNA-templated; transforming growth factor beta receptor signaling pathway; hemopoiesis; nucleus
Purification: anti bait coimmunoprecipitation
Reference: PMID 16751102

Subunits (3):
- Smad2 (SMAD family member 2): Mothers against decapentaplegic homolog 2
- Trim33 (tripartite motif-containing 33): E3 ubiquitin-protein ligase TRIM33
- Smad3 (SMAD family member 3): Mothers against decapentaplegic homolog 3
